Kinetic measurements of one enzymatic reaction
Stenotrophomonas maltophilia: beta-lactamase (EC 3.5.2.6).
  - forward direction; rate law Michaelis-Menten; recombinant; pH 7, 25 °C; Km(Cefadroxil) 0.00025 ± 5e-05 M, concentration(Cefadroxil) 2.5e-05 to 0.0025 M, kcat/Km(Cefadroxil) 9.2e+04 M^-1 s^-1, kcat 23 ± 2 s^-1

Reaction: H2O + Cefadroxil <-> Substituted beta-amino acid (SABIO-RK)